glutamate---cysteine ligase / glutathione synthase
KEGG ortholog K28983
Symbol: gshAB
EC: 6.3.2.2, 6.3.2.3

## Reactions catalysed
ATP + L-Glutamate + L-Cysteine <=> ADP + Orthophosphate + gamma-L-Glutamyl-L-cysteine (R00894)
ATP + gamma-L-Glutamyl-L-cysteine + Glycine <=> ADP + Orthophosphate + Glutathione (R00497)

## Pathways
Glutathione metabolism (map00480)
Metabolic pathways (map01100)

## Functional classification
Enzymes > 6. Ligases > 6.3  Forming carbon-nitrogen bonds > 6.3.2  Acid-D-amino-acid ligases (peptide synthases) > 6.3.2.2  glutamate---cysteine ligase
Enzymes > 6. Ligases > 6.3  Forming carbon-nitrogen bonds > 6.3.2  Acid-D-amino-acid ligases (peptide synthases) > 6.3.2.3  glutathione synthase

## Cross-references
COG: COG2918 COG1181
GO: 0004357 0004363

## References
Janowiak BE and Griffith OW. Glutathione synthesis in Streptococcus agalactiae. One protein accounts for gamma-glutamylcysteine synthetase and glutathione synthetase activities. J Biol Chem 280:11829-39 (2005) doi:10.1074/jbc.M414326200
